XPO4 (exportin 4)
Signalling relations curated in SPIKE. Organism: Homo sapiens.

Upstream: MYC activates (+) XPO4 by transcription regulation. MYC putative target genes [Zeller 2006, PMID 17093053]
Interacts with: SMAD3 [PMID 16449645]; GSTK1 (Y2H) [PMID 17145710, 17353931]; PHLDA3 (Y2H) [PMID 17145710, 17353931]; BRF2 (Y2H) [PMID 17145710, 17353931]